hemigossypolone-6-methyl ether (cpd25820) in ModelSEED biochemistry

formula C16H18O5, charge 0, mass 290.0; SMILES COc1c(O)c(C=O)c2c(O)cc(C)c(O)c2c1C(C)C; InChIKey QNTSZRYWBFSBQI-UHFFFAOYSA-N

MetaCyc CPD-9750

Formed in:
- hemigossypol-6-methyl ether => hemigossypolone-6-methyl ether (rxn25425)
Consumed in:
- Myrcene + hemigossypolone-6-methyl ether <=> 3 H+ + HB2 (rxn25426)
- Myrcene + hemigossypolone-6-methyl ether <=> 3 H+ + HB3 (rxn25427)
- beta-Ocimene + hemigossypolone-6-methyl ether => 3 H+ + HB1 (rxn25428)
- beta-Ocimene + hemigossypolone-6-methyl ether => 3 H+ + HB4 (rxn25429)
- beta-Ocimene + Acceptor + hemigossypolone-6-methyl ether <=> HB1 + Donor-H2 (rxn40786)
- beta-Ocimene + Acceptor + hemigossypolone-6-methyl ether <=> HB4 + Donor-H2 (rxn43117)
- Myrcene + Acceptor + hemigossypolone-6-methyl ether <=> HB3 + Donor-H2 (rxn46647)
- Myrcene + Acceptor + hemigossypolone-6-methyl ether <=> HB2 + Donor-H2 (rxn48127)